hexadecanoate (Homo sapiens): relations recorded in HumanCyc
These relations were computed from reaction records, so a cited paper may support only one of the underlying steps.

hexadecanoate is produced from all-trans-retinyl palmitate [PMID 16741517, 17603008, 19181555]; palmitoyl ethanolamide; palmitoyl-CoA(4-).